Rpap1 (MGI:MGI:1916175)
Organism: Mus musculus
Type: Gene Ontology causal activity model

Other statements:
- Rpap1 (part of RNA polymerase complex) [sequence orthology: GO_REF:0000008]